Caption: Proposed mechanisms by which proline metabolism mediates redox homeostasis and energy production via NADP+/NADPH. (1) NADP+ produced by proline biosynthesis may stimulate the pentose phosphate pathway (PPP), thereby supporting energy production and the biosynthesis of key molecules such as nucleotides. NADPH is utilized for reductive biosynthesis pathways and is critical for glutathione (GSH) and thioredoxin (Trx) antioxidant systems. (2) In plant chloroplasts, NADP+ produced from proline biosynthesis may replenish depleted NADP+ pools caused by inhibition of the Calvin cycle during stress. Maintaining adequate levels of NADP+ for electrons transfer to the ETC would help minimize ROS generation during stress. Dashed line indicates inhibition. GR, glutathione reductase; GPx, glutathione peroxidase; GSSG, oxidized glutathione; GSH, reduced glutathione; TrxR, thioredoxin reductase; Trx-(SH)2, reduced thioredoxin; Trx-S2, oxidized thioredoxin; NADP+, nicotinamide adenine dinucleotide phosphate; NADPH, nicotinamide adenine dinucleotide phosphate reduced form; Glucose-6-P, glucose-6-phosphate; G6PDH, glucose-6-phosphate dehydrogenase.
Paper: Proline Mechanisms of Stress Survival. Xinwen Liang, et al. Antioxid Redox Signal. 2013 Sep 20;19(9):998-1011. PMC3763223, FIG. 4
Pathway figure: Proposed mechanisms by which proline metabolism mediates redox homeostasis and energy production via NADP+/NADPH
